# Glycogenosis, Type IC (SMP0000574, PW000550)

Organism: Homo sapiens
Category: Metabolite Pathway / Disease

## Summary
Glycogenosis, Type IC, a sub-category of glycogen storage disease type I, is a rare inborn error of metabolism (IEM) and caused by a defective glucose-6-phosphatase translocase. Glucose-6-phosphate translocase transports glucose 6-phosphate from endoplasmic reticulum (ER) to cell, which glucose 6-phosphate is required for various pathways as the substrate. This disorder damages the ability of converting glycogen into glucose. Symptoms of the disorder include longer sleeping time through night, tiredness and seizures due to low blood sugar. Treatment with diet management is very effective. Currently, only few cases have been reported.

## Steps
1. Transport: Phosphate [Endoplasmic Reticulum] => Phosphate [Cytosol]
2. Transport: Malic acid [Mitochondrial Matrix] + Oxoglutaric acid [Mitochondrial Intermembrane Space] => Malic acid [Mitochondrial Intermembrane Space] + Oxoglutaric acid [Mitochondrial Matrix]; transporter: Mitochondrial 2-oxoglutarate/malate carrier protein (SLC25A11)
3. NAD [Mitochondrion] + Malic acid [Mitochondrion] <=> Oxalacetic acid [Cytosol] + Hydrogen Ion [Cytosol] + NADH [Cytosol]; catalysed by Malate dehydrogenase, mitochondrial (MDH2) in Cytosol; EC 1.1.1.37
4. Oxalacetic acid + Guanosine triphosphate <=> Guanosine diphosphate + Carbon dioxide + Phosphoenolpyruvic acid; catalysed by Phosphoenolpyruvate carboxykinase, cytosolic [GTP] (PCK1); EC 4.1.1.32; in Cytosol
5. Transport: Phosphoenolpyruvic acid [Cytosol] => Phosphoenolpyruvic acid [Mitochondrial Matrix]
6. α-D-Glucose <=> β-D-Glucose; catalysed by Aldose 1-epimerase (GALM); EC 5.1.3.3; in Cytosol
7. Adenosine triphosphate + β-D-Glucose => Adenosine diphosphate + β-D-Glucose 6-phosphate; catalysed by Hexokinase-2 (HK2); EC 2.7.1.1; in Cytosol
8. β-D-Glucose 6-phosphate <=> Fructose 6-phosphate; catalysed by Glucose-6-phosphate isomerase (GPI); EC 5.3.1.9; in Cytosol
9. Fructose 6-phosphate <=> Glucose 6-phosphate; catalysed by Glucose-6-phosphate isomerase (GPI); EC 5.3.1.9; in Cytosol
10. Transport: Glucose 6-phosphate [Cytosol] => Glucose 6-phosphate [Endoplasmic Reticulum]; transporter: Glucose-6-phosphate translocase (SLC37A4)
11. Glucose 6-phosphate + Water <=> Phosphate + D-Glucose; catalysed by Glucose-6-phosphatase (G6PC1); EC 3.1.3.9; in Cytosol
12. Transport: D-Glucose [Cytosol] => D-Glucose; transporter: Solute carrier family 2, facilitated glucose transporter member 2 (SLC2A2)
13. Glucose 1-phosphate + Water => Phosphate + D-Glucose; catalysed by Glucose-6-phosphatase (G6PC1); EC 3.1.3.9; in Cytosol
14. Fructose 1,6-bisphosphate + Water => Phosphate + Fructose 6-phosphate; catalysed by Fructose-1,6-bisphosphatase 1 (FBP1); EC 3.1.3.11; in Cytosol
15. Fructose 1,6-bisphosphate <=> Dihydroxyacetone phosphate + D-Glyceraldehyde 3-phosphate; catalysed by Fructose-bisphosphate aldolase A (ALDOA); EC 4.1.2.13; in Cytosol
16. NAD + Phosphoric acid + D-Glyceraldehyde 3-phosphate <=> NADH + Glyceric acid 1,3-biphosphate; catalysed by Glyceraldehyde-3-phosphate dehydrogenase (GAPDH); in Cytosol
17. Glyceric acid 1,3-biphosphate <=> 2,3-Diphosphoglyceric acid; catalysed by Bisphosphoglycerate mutase (BPGM); in Cytosol
18. 2,3-Diphosphoglyceric acid + Water <=> Phosphate + 3-Phosphoglyceric acid; catalysed by Phosphoglycerate mutase 1 (PGAM1); in Cytosol
19. 3-Phosphoglyceric acid <=> 2-Phospho-D-glyceric acid; catalysed by Phosphoglycerate mutase 2 (PGAM2); in Cytosol
20. 2-Phospho-D-glyceric acid <=> Phosphoenolpyruvic acid + Water; catalysed by Alpha-enolase (ENO1); EC 4.2.1.11; in Cytosol
21. Adenosine triphosphate + 3-Phosphoglyceric acid => Adenosine diphosphate + Glyceric acid 1,3-biphosphate; catalysed by Pantothenate kinase 1 (PANK1); EC 2.7.1.33; in Cytosol
22. 2,3-Diphosphoglyceric acid + Water <=> Phosphate + 3-Phosphoglyceric acid; catalysed by Bisphosphoglycerate mutase (BPGM); in Cytosol
23. Dihydroxyacetone phosphate <=> D-Glyceraldehyde 3-phosphate; catalysed by Triosephosphate isomerase (TPI1); EC 5.3.1.1; in Cytosol
24. Glucose 1-phosphate <=> Glucose 6-phosphate; catalysed by Phosphoglucomutase-1 (PGM1); EC 5.4.2.2; in Cytosol
25. NAD + L-Lactic acid <=> Pyruvic acid + Hydrogen Ion + NADH; catalysed by L-lactate dehydrogenase A chain (LDHA); EC 1.1.1.27; in Cytosol
26. Transport: Pyruvic acid [Cytosol] => Pyruvic acid [Mitochondrial Matrix]; transporter: Mitochondrial pyruvate carrier 1 (MPC1)
27. Adenosine triphosphate + Hydrogen carbonate + Pyruvic acid => Adenosine diphosphate + Phosphate + Oxalacetic acid; catalysed by Pyruvate carboxylase, mitochondrial (PC); EC 6.4.1.1; in Mitochondrion
28. Adenosine triphosphate + α-D-Glucose => Glucose 6-phosphate + Adenosine diphosphate; catalysed by Hexokinase-2 (HK2); EC 2.7.1.1; in Cytosol

## Linked pathways
Thiamine Metabolism (SMP0000076) via D-Glyceraldehyde 3-phosphate, Phosphoenolpyruvic acid; Pentose Phosphate Pathway (SMP0000031) via D-Glucose, D-Glyceraldehyde 3-phosphate; Glycerolipid Metabolism (SMP0000039) via D-Glyceraldehyde 3-phosphate, 3-Phosphoglyceric acid; Galactose Metabolism (SMP0000043) via D-Glucose, D-Glyceraldehyde 3-phosphate; Alanine Metabolism (SMP0000055) via Pyruvic acid; Starch and Sucrose Metabolism (SMP0000058) via Glucose 1-phosphate; Aspartate Metabolism (SMP0000067) via Pyruvic acid; Fructose and Mannose Degradation (SMP0000064) via D-Glyceraldehyde 3-phosphate, Fructose 6-phosphate; Pyruvate Metabolism (SMP0000060) via Pyruvic acid; Phenylalanine and Tyrosine Metabolism (SMP0000008) via Phosphoenolpyruvic acid; Tyrosine Metabolism (SMP0000006) via Pyruvic acid; Nucleotide Sugars Metabolism (SMP0000010) via Glucose 1-phosphate; Propanoate Metabolism (SMP0000016) via L-Lactic acid; Pantothenate and CoA Biosynthesis (SMP0000027) via Pyruvic acid

## Proteins
Mitochondrial pyruvate carrier 1 (MPC1, Q9Y5U8); Phosphoglycerate mutase 2 (PGAM2, P15259); Phosphoglycerate mutase 1 (PGAM1, P18669); Bisphosphoglycerate mutase (BPGM, P07738); Glucose-6-phosphatase (G6PC1, P35575); Pyruvate carboxylase, mitochondrial (PC, P11498); Hexokinase-2 (HK2, P52789); Fructose-1,6-bisphosphatase 1 (FBP1, P09467); Glucose-6-phosphate isomerase (GPI, P06744); Glucose-6-phosphate translocase (SLC37A4, O43826); Glyceraldehyde-3-phosphate dehydrogenase (GAPDH, P04406); Aldose 1-epimerase (GALM, Q96C23); Phosphoenolpyruvate carboxykinase, cytosolic [GTP] (PCK1, P35558); Pantothenate kinase 1 (PANK1, Q8TE04); Solute carrier family 2, facilitated glucose transporter member 2 (SLC2A2, P11168); Triosephosphate isomerase (TPI1, P60174); Fructose-bisphosphate aldolase A (ALDOA, P04075); Malate dehydrogenase, mitochondrial (MDH2, P40926); L-lactate dehydrogenase A chain (LDHA, P00338); Alpha-enolase (ENO1, P06733); Phosphoglucomutase-1 (PGM1, P36871); Mitochondrial 2-oxoglutarate/malate carrier protein (SLC25A11, Q02978)

## Metabolites
2,3-Diphosphoglyceric acid; 2-Phospho-D-glyceric acid; 3-Phosphoglyceric acid; Adenosine diphosphate; Adenosine triphosphate; Carbon dioxide; D-Glucose; D-Glyceraldehyde 3-phosphate; Dihydroxyacetone phosphate; Fructose 1,6-bisphosphate; Fructose 6-phosphate; Glucose 1-phosphate; Glucose 6-phosphate; Glyceric acid 1,3-biphosphate; Guanosine diphosphate; Guanosine triphosphate; Hydrogen Ion; Hydrogen carbonate; L-Lactic acid; Malic acid; NAD; NADH; Oxalacetic acid; Oxoglutaric acid; Phosphate; Phosphoenolpyruvic acid; Phosphoric acid; Pyruvic acid; Water; α-D-Glucose; β-D-Glucose; β-D-Glucose 6-phosphate

## References
PMID 6309784, PMID 12754525, PMID 17403374, PMID 15744310, PMID 17609368, PMID 17347648, PMID 18036349, PMID 16679291, PMID 17646210, PMID 30589893, PMID 3399500, PMID 14702039